DAO: pathway-derived functional interactions
Reactome functional interaction network. Organism: Homo sapiens.

DAO is functionally linked, without direction, to [same complex, shared input] PEX10, PEX12, PEX13, PEX14, PEX2, PEX5.